benzene degradation I (aerobic) (MetaCyc pathway; reactions matched in BKMS-react)

1. cis-1,2-dihydrobenzene-1,2-diol + NAD+ = catechol + NADH + H+
   enzyme: chlorobenzene dihydrodiol dehydrogenase (EC 1.3.1.119); cis-1,2-dihydrobenzene-1,2-diol dehydrogenase (EC 1.3.1.19); trans-1,2-dihydrobenzene-1,2-diol dehydrogenase (EC 1.3.1.20) [Homo sapiens AKR1C1, AKR1C2, DHDH; Mus musculus Dhdh]; 1,6-dihydroxycyclohexa-2,4-diene-1-carboxylate dehydrogenase (EC 1.3.1.25); cis-1,2-dihydro-1,2-dihydroxynaphthalene dehydrogenase (EC 1.3.1.29); 3alpha-hydroxysteroid 3-dehydrogenase (Si-specific) (EC 1.1.1.50)
   note: natural substrates
   ids: KEGG R00812; MetaCyc 1.3.1.19-RXN; SABIO-RK 11283; BRENDA BR36804
2. benzene + NADH + H+ + O2 = cis-cyclohexa-3,5-diene-1,2-diol + NAD+
   enzyme: benzene 1,2-dioxygenase (EC 1.14.12.3); toluene dioxygenase (EC 1.14.12.11)
   note: natural substrates
   ids: KEGG R03543; MetaCyc BENZENE-12-DIOXYGENASE-RXN; BRENDA BR40443
Gene names in square brackets are Swiss-Prot proteins with that EC number.